iCstr1115FB23 (BioModels MODEL2304270002): Tyrosine metabolism
Organism: Corynebacterium striatum
8 reactions and 10 genes.

reaction | equation | compartment | EC | gene rule | PMID
3 4 dihydroxyphenylacetate 2 3 dioxygenase | 3-4-Dihydroxyphenylacetate + O2 → 2-Hydroxy-5-carboxymethylmuconate-Semialdehyde + H+ | default | 1.13.11.15 | - | -
4 carboxy 2 hydroxymuconate 6 semialdehyde dehydrogenase | 2-Hydroxy-5-carboxymethylmuconate-Semialdehyde + H2O + NAD+ → 5-Carboxymethyl-2-hydroxymuconate + 2 H+ + NADH | default | 1.1.1.312, 1.2.1.60 | hpaE [I6I72_07450] | -
5 carboxymethyl 2 hydroxymuconate delta isomerase | 5-Carboxymethyl-2-hydroxymuconate → 5-Carboxy-2-oxohept-3-enedioate | default | 5.3.3.10 | - | -
2-oxo-hept-3-ene-1,7-dioate hydratase | 2-Oxohept-3-ene-1,7-dioate + H2O → 2,4-Dihydroxyhept-2-enedioate | default | 4.2.1.- | hpaH [I6I72_07460] | -
2,4-dihydroxyhept-2-ene-1,7-dioic acid aldolase | 2,4-Dihydroxyhept-2-enedioate → Pyruvate + Succinic semialdehyde | default | 4.1.2.52 | I6I72_RS07465 [I6I72_07465] | -
Succinate-semialdehyde dehydrogenase (NAD) | H2O + NAD+ + Succinic semialdehyde → 2 H+ + NADH + Succinate | default | 1.2.1.16, 1.2.1.24 | I6I72_RS07470 [I6I72_07470] or I6I72_RS02055 [I6I72_02055] or I6I72_RS03570 [I6I72_03570] or I6I72_RS03580 [I6I72_03580] | -
Succinate-semialdehyde dehydrogenase (NADP) | H2O + NADP+ + Succinic semialdehyde → 2 H+ + NADPH + Succinate | default | 1.2.1.16, 1.2.1.79 | I6I72_RS07470 [I6I72_07470] or I6I72_RS02055 [I6I72_02055] or I6I72_RS03570 [I6I72_03570] or I6I72_RS03580 [I6I72_03580] or I6I72_RS06445 [I6I72_06445] | -
Tyrosine transaminase | 2-Oxoglutarate + L-Tyrosine ⇌ 3-(4-Hydroxyphenyl)pyruvate + L-Glutamate | default | 2.6.1.1, 2.6.1.5, 2.6.1.57, 2.6.1.9 | I6I72_RS08750 [I6I72_08750] or pdxR [I6I72_04260] | -